Organism: Schizosaccharomyces pombe
Source: Gene Ontology annotations (PomBase)

Activated targets (1):
- cdc2 (SPBC11B10.09), cyclin-dependent protein kinase Cdk1/Cdc2: target of cyclin-dependent protein serine/threonine kinase activator activity, direct assay, PMID 3322810

Protein: suc1
Regulator gene: SPBC1734.14c, cyclin-dependent protein kinase regulatory subunit Suc1
